# EutR regulon

Organism: Burkholderia phymatum STM815
Source: RegPrecise 3
Regulator type: Transcription factor
Size: 12 genes in 3 operons
Method: comparative genomics reconstruction; positions are relative to the first gene's start codon

Regulated operons:
Operon eutR
  Site: ATTGCTCTAGGACAAT at -83 (score 5.4)
  eutR (Bphy_3865): Transcriptional regulator of ectoine utilization, GntR family
Operon eutB-eutC-eutD-eutE-doeX-doeC-doeD
  Site: AATGTACCAGGACAAT at -124 (score 5.6)
  eutB (Bphy_3864): ectoine utilization protein, threonine dehydratase (EC 4.3.1.19)
  eutC (Bphy_3863): ectoine utilization protein EutC
  eutD (Bphy_3862): ectoine utilization protein EutD, dipeptidase
  eutE (Bphy_3861): ectoine utilization protein EutE, deacylase
  doeX (Bphy_3860): Transcriptional regulator, AsnC family
  doeC (Bphy_3859): NAD-dependent aldehyde dehydrogenase
  doeD (Bphy_3858): Gamma-aminobutyrate:alpha-ketoglutarate aminotransferase (EC 2.6.1.19)
Operon ehuB-ehuC-ehuD-ehuA
  Site: ATTGTCCTAGAGCAAT at -172 (score 5.4)
  ehuB (Bphy_3866): ectoine/hydroxyectoine ABC transporter, solute-binding protein
  ehuC (Bphy_3867): ectoine/hydroxyectoine ABC transporter, permease protein EhuC
  ehuD (Bphy_3868): ectoine/hydroxyectoine ABC transporter, permease protein EhuD
  ehuA (Bphy_3869): ectoine/hydroxyectoine ABC transporter, ATP-binding protein

Biological process: Ectoine utilization
Regulator family: GntR/MocR
Regulator locus tag: Bphy_3865
Regulog: EutR - Burkholderia
